Relations of Homo sapiens AKT3 in Comparative Toxicogenomics Database, through Pathway Commons
Pathway Commons computed the links between genes from records about chemicals. Many just mean that two genes share a chemical or a treatment in the cited papers.

AKT3 has its expression controlled by MIR532 [PMID 37471645]; NOG [PMID 27188386]; TGFB1 [PMID 30165855].
AKT3 is affected by (-)-epigallocatechin 3-gallate [PMID 22079256]; 17beta-estradiol [PMID 30165855]; 2,2',4,4',5,5'-hexachlorobiphenyl [PMID 20638727]; 2,3,7,8-tetrachlorodibenzodioxine [PMID 29704546]; 4,4'-sulfonyldiphenol [PMID 31601247]; 4-phenylbutyric acid [PMID 36640941]; Aflatoxin B2 alpha [PMID 30157460]; Arsenic [PMID 25304211]; BKM120 [PMID 36139627]; FR900359 [PMID 37730182]; Insulin [PMID 37005939]; L-BMAA [PMID 27796937]; MeIQ [PMID 37005939]; MeIQx [PMID 37005939]; N(alpha)-methyl-L-tryptophan [PMID 31054353]; PhIP [PMID 37005939]; Resveratrol [PMID 25667456]; all-trans-retinoic acid [PMID 23724009]; aristolochic acid A [PMID 33212167]; arsenite(3-) [PMID 23974009, 34425169]; benzo[a]pyrene [PMID 30157460]; bisphenol A [PMID 25181051, 28505145, 29275510, 31601247, 36232920, 38006930 and 1 more]; butanal [PMID 26079696]; cadmium dichloride [PMID 26472689, 33129824]; casticin [PMID 27862857].
AKT3 is affected by chromium(6+) [PMID 30690063]; cisplatin [PMID 27392435]; cobalt dichloride [PMID 19320972]; curcumin [PMID 36640941, 37471645]; cyclosporin A [PMID 20106945]; dimethylarsinous acid [PMID 23487506]; dorsomorphin [PMID 27188386]; entinostat [PMID 26272509, 27188386]; formaldehyde [PMID 23649840]; fulvestrant [PMID 31601247]; geldanamycin [PMID 26705709]; lead(0) [PMID 19921347]; metformin [PMID 32589349]; methyl methanesulfonate [PMID 23649840]; methylmercury chloride [PMID 26272509, 27188386, 28001369]; microcystin-LR [PMID 28414124, 29518473]; nitenpyram [PMID 35568224]; oxybenzone [PMID 36581016]; paracetamol [PMID 29067470]; potassium chromate [PMID 22079256, 22714537]; sodium arsenite [PMID 25879800, 28589171, 34032870]; sotorasib [PMID 36139627]; thimerosal [PMID 27188386]; torcetrapib [PMID 23228038]; trametinib [PMID 36139627].
AKT3 is affected by trichostatin A [PMID 24935251, 26272509, 27188386]; tunicamycin [PMID 36640941]; valproic acid [PMID 23179753, 29501571]; vorinostat [PMID 27188386]; xanthohumol [PMID 35229981].